Possible Homo sapiens genes, matched automatically to the figure's text: SMO, SUFU, GPR161, PTCH1, HOTAIR

Caption: “Hedgehog OFF”: In the absence of Hedgehog ligands, PTCH1 suppresses the accumulation of SMO, thus repressing its activity. GLI2 and GLI3 are trapped in the cytoplasm by SUFU and consequently phosphorylated by PKA, CK1, and GSK3β. Phosphorylated GLI2 and GLI3 are degraded by the proteasome into repressor forms (GLI2R and GLI3R), which inhibit downstream gene expression. “Hedgehog ON”: Once Hedgehog binds to PTCH1, SMO inhibition is relieved. Activated SMO relieves the suppression of GLI2 and GLI3 by SUFU. The GLIs evade phosphorylation and the activated forms (GLI2A and GLI3A) translocate to the nucleus to activate Hedgehog target gene expression.
Paper: Long noncoding RNAs: fine-tuners hidden in the cancer signaling network. Shanshan Zhao, et al. Cell Death Discov. 2021;7:283. PMC8505617, F5
Pathway figure: The Hedgehog signaling pathway and the interactions between lncRNAs and the pathway
